Relations of Homo sapiens PTPA in Comparative Toxicogenomics Database, through Pathway Commons

PTPA is affected by 17beta-estradiol [PMID 20823114]; 4,4'-sulfonyldiphenol [PMID 34186270]; 5-azacytidine [PMID 20823114]; Bisphenol B [PMID 34186270]; Selenium [PMID 19244175]; Vitamin E [PMID 19244175]; acrolein [PMID 32699268]; aflatoxin B1 [PMID 30157460]; alpha-pinene [PMID 32699268]; aristolochic acid A [PMID 33212167]; bisphenol A [PMID 33376534]; bisphenol F [PMID 34186270]; bucladesine [PMID 20823114]; cadmium dichloride [PMID 26472689]; calcitriol [PMID 16002434]; cobalt dichloride [PMID 19376846]; disodium selenite [PMID 18175754]; doxorubicin [PMID 29803840]; ivermectin [PMID 32959892]; medroxyprogesterone acetate [PMID 20823114]; ozone [PMID 32699268]; paracetamol [PMID 21420995, 22230336, 29067470, 33387578]; quercetin [PMID 15309432]; sunitinib [PMID 31533062]; valproic acid [PMID 29154799].
PTPA is affected by volatile organic compound [PMID 32699268].